Type: synthetic organic

Targets:
- cyclin dependent kinase 1 [CDK1] (inhibitor, inhibition; pIC50 5.4; human; PMID 18077363)
- cyclin dependent kinase 2 [CDK2] (inhibitor, inhibition; pIC50 6.3; human)

Ligand: Cdk2 inhibitor III